Possible Homo sapiens genes, matched automatically to the figure's text: ADK, ADA, AR

Caption: Regulatory components of the adenosinergic signaling pathway. Adenosinergic signaling is regulated by multiple molecules inside and outside of cells. In the extracellular compartment, ATP and ADP can be hydrolyzed into AMP by CD39. AMP is then converted into adenosine by CD73. Extracellular adenosine can either activate AR-mediated cellular signaling through G proteins and associated effectors, degrade into inosine by ADA, or be transported across the plasma membrane through Na+-independent passive nucleoside transporters (i.e., ENTs) or Na+-dependent active nucleoside transporters (i.e., CNTs). In the intracellular compartment, ATP can be hydrolyzed into ADP and AMP by NDPK and AK, respectively. Intracellular AMP can be further converted into adenosine by cN. Intracellular adenosine can either be degraded into inosine by ADA, transported to the extracellular compartment, or resynthesized into ATP by metabolic enzymes. During the adenosine metabolism process, the elevation of the AMP-to-ATP ratio can lead to the activation of AMPK, which further modulates mitochondrial homeostasis (e.g., mitochondrial fission/fusion or mitophagy) by changing the activity of associated enzymes (e.g., MFF or ULK1). Intracellular adenosine is also associated with DNA methylation by negatively regulating transmethylation pathways. In this pathway, SAM is demethylated to SAH by DNMTs, which subsequently enhances the level of DNA methylation. SAH is then hydrolyzed into adenosine and homocysteine by SAHH. Adenosine negatively regulates the activity of SAHH, which alters the SAH level and inhibits SAM-dependent DNMT activity. ADA, adenosine deaminase; ADK, adenosine kinase; AK, adenylate kinase; AMPK, AMP-activated protein kinase; ARs, adenosine receptors; CNTs, concentrative nucleoside transporters; ENTs, equilibrative nucleoside transporters; NDPK, nucleotide diphosphokinase; NT5C/cN, endonucleotidase; SAH, S-adenosyl-homocysteine; DNMTs, DNA methyltransferases; SAHH, S-adenosyl-homocysteine hydrolase; and SAM, S-adenosyl-methionine
Paper: Emerging roles of dysregulated adenosine homeostasis in brain disorders with a specific focus on neurodegenerative diseases. Ching-Pang Chang, et al. J Biomed Sci. 2021;28:70. PMC8507231, F1
Pathway figure: Emerging roles of dysregulated adenosine homeostasis in brain disorders with a specific focus on neurodegenerative diseases
